Target family: Vesicular nucleotide transporter
Class: transporter

Members:
1. Vesicular nucleotide transporter: SLC17A9 (solute carrier family 17 member 9)